gamma-Thujaplicin
KEGG compound C09905
Also called: 5-Isopropyltropolone

Properties:
Formula: C10H12O2
Exact mass: 164.0837
Mol weight: 164.20

Classification:
Phytochemical compounds > Terpenoids > Monoterpenoids (C10) > Cyclic monoterpenes

Cross-references:
CAS: 672-76-4
PubChem: 12091
ChEBI: 10578
KNApSAcK: C00003063
J-GLOBAL: J13.747B
